One subsystem of iUMN146_1321, a genome-scale metabolic model of Escherichia coli UM146: 271 reactions and 6 genes (part 2 of 2).

reaction | equation | compartment | EC | gene rule | PMID
Glutathione transport via diffusion (extracellular to periplasm) | Reduced glutathione [extracellular space] <=> Reduced glutathione [periplasm] | several | - | UM146_16010 or UM146_12900 or UM146_10035 or UM146_05725 | -
D-galactarte transport via diffusion (extracellular to periplasm) | D-Galactarate [extracellular space] <=> D-Galactarate [periplasm] | several | - | UM146_16010 or UM146_12900 or UM146_10035 or UM146_05725 | -
GTP transport via diffusion (extracellular to periplasm) | GTP [extracellular space] <=> GTP [periplasm] | several | - | UM146_16010 or UM146_12900 or UM146_10035 or UM146_05725 | -
Mercury (Hg+2) transport via diffusion (extracellular to periplasm) | Mercury charged 2 [extracellular space] <=> Mercury charged 2 [periplasm] | several | - | UM146_16010 or UM146_12900 or UM146_10035 or UM146_05725 | -
Galactitol transport via diffusion (extracellular to periplasm) | Galactitol [extracellular space] <=> Galactitol [periplasm] | several | - | UM146_16010 or UM146_12900 or UM146_10035 or UM146_05725 | -
Hydrogen peroxide transport via diffusion (external) | Hydrogen peroxide [extracellular space] <=> Hydrogen peroxide [periplasm] | several | - | UM146_16010 or UM146_12900 or UM146_10035 or UM146_05725 | -
H2O transport via diffusion (extracellular to periplasm) | H2O [extracellular space] <=> H2O [periplasm] | several | - | UM146_12790 or UM146_05725 or UM146_16010 or UM146_10180 or UM146_10035 or UM146_12900 (can also be spontaneous) | -
L-histidine transport via diffusion (extracellular to periplasm) | L-Histidine [extracellular space] <=> L-Histidine [periplasm] | several | - | UM146_16010 or UM146_12900 or UM146_10035 or UM146_05725 | -
L-homoserine transport via diffusion (extracellular to periplasm) | L-Homoserine [extracellular space] <=> L-Homoserine [periplasm] | several | - | UM146_16010 or UM146_12900 or UM146_10035 or UM146_05725 | -
H2s transport via diffusion (extracellular to periplasm) | Hydrogen sulfide [extracellular space] <=> Hydrogen sulfide [periplasm] | several | - | UM146_16010 or UM146_12900 or UM146_10035 or UM146_05725 | -
Hydrogen transport via diffusion (extracellular to periplasm) | Hydrogen [extracellular space] <=> Hydrogen [periplasm] | several | - | UM146_16010 or UM146_12900 or UM146_10035 or UM146_05725 | -
3-(3-hydroxyphenyl)propionate transport via diffusion (extracellular to periplasm) | 3-(3-hydroxy-phenyl)propionate [extracellular space] <=> 3-(3-hydroxy-phenyl)propionate [periplasm] | several | - | UM146_12900 or UM146_10035 or UM146_05725 or UM146_16010 | -
D-galacturonate transport via diffusion (extracellular to periplasm) | D-Galacturonate [extracellular space] <=> D-Galacturonate [periplasm] | several | - | UM146_16010 or UM146_12900 or UM146_10035 or UM146_05725 | -
3-hydroxycinnamic acid transport via diffusion (extracellular to periplasm) | 3-hydroxycinnamic acid [extracellular space] <=> 3-hydroxycinnamic acid [periplasm] | several | - | UM146_16010 or UM146_12900 or UM146_10035 or UM146_05725 | -
Hexanoate transport via diffusion (extracellular to periplasm) | Hexanoate (n-C6:0) [extracellular space] <=> Hexanoate (n-C6:0) [periplasm] | several | - | UM146_05725 or UM146_16010 or UM146_12900 or UM146_10035 | -
Hypoxanthine transport via diffusion (extracellular to periplasm) | Hypoxanthine [extracellular space] <=> Hypoxanthine [periplasm] | several | - | UM146_16010 or UM146_12900 or UM146_10035 or UM146_05725 | -
Proton transport via diffusion (extracellular to periplasm) | H+ [extracellular space] <=> H+ [periplasm] | several | - | UM146_12900 or UM146_10035 or UM146_05725 or UM146_16010 | -
D-galactose transport via diffusion (extracellular to periplasm) | D-Galactose [extracellular space] <=> D-Galactose [periplasm] | several | - | UM146_16010 or UM146_12900 or UM146_10035 or UM146_05725 | -
Potassium transport via diffusion (extracellular to periplasm) | Potassium [extracellular space] <=> Potassium [periplasm] | several | - | UM146_16010 or UM146_12900 or UM146_10035 or UM146_05725 | -
D-glucosamine 6-phosphate transport via diffusion (extracellular to periplasm) | D-Glucosamine 6-phosphate [extracellular space] <=> D-Glucosamine 6-phosphate [periplasm] | several | - | UM146_16010 or UM146_12900 or UM146_10035 or UM146_05725 | -
L-idonate transport via diffusion (extracellular to periplasm) | L-Idonate [extracellular space] <=> L-Idonate [periplasm] | several | - | UM146_16010 or UM146_12900 or UM146_10035 or UM146_05725 | -
L-lactate transport via diffusion (extracellular to periplasm) | L-Lactate [extracellular space] <=> L-Lactate [periplasm] | several | - | UM146_12900 or UM146_10035 or UM146_05725 or UM146_16010 | -
D-glucosamine transport via diffusion (extracellular to periplasm) | D-Glucosamine [extracellular space] <=> D-Glucosamine [periplasm] | several | - | UM146_16010 or UM146_12900 or UM146_10035 or UM146_05725 | -
L-alanyl-D-glutamate transport via diffusion (extracellular to periplasm) | L-alanine-D-glutamate [extracellular space] <=> L-alanine-D-glutamate [periplasm] | several | - | UM146_05725 or UM146_10035 or UM146_16010 or UM146_12900 | -
L-alanyl-L-glutamate transport via diffusion (extracellular to periplasm) | L-alanine-L-glutamate [extracellular space] <=> L-alanine-L-glutamate [periplasm] | several | - | UM146_05725 or UM146_10035 or UM146_16010 or UM146_12900 | -
L-isoleucine transport via diffusion (extracellular to periplasm) | L-Isoleucine [extracellular space] <=> L-Isoleucine [periplasm] | several | - | UM146_16010 or UM146_12900 or UM146_10035 or UM146_05725 | -
IMP transport via diffusion (extracellular to periplasm) | IMP [extracellular space] <=> IMP [periplasm] | several | - | UM146_16010 or UM146_12900 or UM146_10035 or UM146_05725 | -
Indole transport via diffusion (extracellular to periplasm) | Indole [extracellular space] <=> Indole [periplasm] | several | - | UM146_16010 or UM146_12900 or UM146_10035 or UM146_05725 | -
Inositol transport via diffusion (extracellular to periplasm) | Myo-Inositol [extracellular space] <=> Myo-Inositol [periplasm] | several | - | UM146_16010 or UM146_12900 or UM146_10035 or UM146_05725 | -
Lactose transport via diffusion (extracellular to periplasm) | Lactose [extracellular space] <=> Lactose [periplasm] | several | - | UM146_16010 or UM146_12900 or UM146_10035 or UM146_05725 | -
Gamma-butyrobetaine transport via diffusion (extracellular to periplasm) | Gamma-butyrobetaine [extracellular space] <=> Gamma-butyrobetaine [periplasm] | several | - | UM146_16010 or UM146_12900 or UM146_10035 or UM146_05725 | -
L-leucine transport via diffusion (extracellular to periplasm) | L-Leucine [extracellular space] <=> L-Leucine [periplasm] | several | - | UM146_16010 or UM146_12900 or UM146_10035 or UM146_05725 | -
Isethionate transport via diffusion (extracellular to periplasm) | Isethionic acid [extracellular space] <=> Isethionic acid [periplasm] | several | - | UM146_16010 or UM146_12900 or UM146_10035 or UM146_05725 | -
Lipoate transport via diffusion (extracellular to periplasm) | Lipoate [extracellular space] <=> Lipoate [periplasm] | several | - | UM146_10035 or UM146_05725 or UM146_12900 or UM146_16010 | -
Melibiose transport via diffusion (extracellular to periplasm) | Melibiose [extracellular space] <=> Melibiose [periplasm] | several | - | UM146_16010 or UM146_12900 or UM146_10035 or UM146_05725 | -
Methanol transport via diffusion (extracellular to periplasm) | Methanol [extracellular space] <=> Methanol [periplasm] | several | - | UM146_10035 or UM146_12900 or UM146_05725 or UM146_16010 | -
Malate transport via diffusion (extracellular to periplasm) | L-Malate [extracellular space] <=> L-Malate [periplasm] | several | - | UM146_16010 or UM146_12900 or UM146_10035 or UM146_05725 | -
Mannose 6-phosphate transport via diffusion (extracellular to periplasm) | D-Mannose 6-phosphate [extracellular space] <=> D-Mannose 6-phosphate [periplasm] | several | - | UM146_16010 or UM146_12900 or UM146_10035 or UM146_05725 | -
2-O-alpha-mannosyl-D-glycerate transport via diffusion (extracellular to periplasm) | 2(alpha-D-Mannosyl)-D-glycerate [extracellular space] <=> 2(alpha-D-Mannosyl)-D-glycerate [periplasm] | several | - | UM146_16010 or UM146_12900 or UM146_10035 or UM146_05725 | -
D-mannose transport via diffusion (extracellular to periplasm) | D-Mannose [extracellular space] <=> D-Mannose [periplasm] | several | - | UM146_16010 or UM146_12900 or UM146_10035 or UM146_05725 | -
D-methionine transport via diffusion (extracellular to periplasm) | D-Methionine [extracellular space] <=> D-Methionine [periplasm] | several | - | UM146_16010 or UM146_12900 or UM146_10035 or UM146_05725 | -
L-lysine transport via diffusion (extracellular to periplasm) | L-Lysine [extracellular space] <=> L-Lysine [periplasm] | several | - | UM146_16010 or UM146_12900 or UM146_10035 or UM146_05725 | -
L-Lyxose transport via diffusion (extracellular to periplasm) | L-Lyxose [extracellular space] <=> L-Lyxose [periplasm] | several | - | UM146_16010 or UM146_12900 or UM146_10035 or UM146_05725 | -
Mannitol transport via diffusion (extracellular to periplasm) | D-Mannitol [extracellular space] <=> D-Mannitol [periplasm] | several | - | UM146_16010 or UM146_12900 or UM146_10035 or UM146_05725 | -
L-methionine S-oxide diffusion (extracellular) | L-Methionine Sulfoxide [extracellular space] <=> L-Methionine Sulfoxide [periplasm] | several | - | UM146_16010 or UM146_12900 or UM146_10035 or UM146_05725 | -
D-Malate transport via diffusion (extracellular to periplasm) | D-Malate [extracellular space] <=> D-Malate [periplasm] | several | - | UM146_05725 or UM146_10035 or UM146_16010 or UM146_12900 | -
Manganese (Mn+2) transport via diffusion (extracellular to periplasm) | Manganese [extracellular space] <=> Manganese [periplasm] | several | - | UM146_16010 or UM146_12900 or UM146_10035 or UM146_05725 | -
Molybdate transport via diffusion (extracellular to periplasm) | Molybdate [extracellular space] <=> Molybdate [periplasm] | several | - | UM146_16010 or UM146_12900 or UM146_10035 or UM146_05725 | -
L-methionine R-oxide diffusion (extracellular) | L-methionine-R-sulfoxide [extracellular space] <=> L-methionine-R-sulfoxide [periplasm] | several | - | UM146_16010 or UM146_12900 or UM146_10035 or UM146_05725 | -
Sodium transport via diffusion (extracellular to periplasm) | Sodium [extracellular space] <=> Sodium [periplasm] | several | - | UM146_16010 or UM146_12900 or UM146_10035 or UM146_05725 | -
Methanesulfonate transport via diffusion (extracellular to periplasm) | Methanesulfonate [extracellular space] <=> Methanesulfonate [periplasm] | several | - | UM146_16010 or UM146_12900 or UM146_10035 or UM146_05725 | -
Nitrious oxide transport via diffusion (extracellular to periplasm) | Nitrous oxide [extracellular space] <=> Nitrous oxide [periplasm] | several | - | UM146_16010 or UM146_12900 or UM146_10035 or UM146_05725 | -
Nicotinic acid transport via diffusion (extracellular to periplasm) | Nicotinate [extracellular space] <=> Nicotinate [periplasm] | several | - | UM146_16010 or UM146_12900 or UM146_10035 or UM146_05725 | -
Ammonia transport via diffusion (extracellular to periplasm) | Ammonium [extracellular space] <=> Ammonium [periplasm] | several | - | UM146_16010 or UM146_12900 or UM146_10035 or UM146_05725 | -
L-methionine transport via diffusion (extracellular to periplasm) | L-Methionine [extracellular space] <=> L-Methionine [periplasm] | several | - | UM146_16010 or UM146_12900 or UM146_10035 or UM146_05725 | -
Nickel transport via diffusion (extracellular to periplasm) | Nickel [extracellular space] <=> Nickel [periplasm] | several | - | UM146_16010 or UM146_12900 or UM146_10035 or UM146_05725 | -
NMN transport via diffusion (extracellular to periplasm) | NMN [extracellular space] <=> NMN [periplasm] | several | - | UM146_16010 or UM146_12900 or UM146_10035 or UM146_05725 | -
Magnesium (Mg+2) transport via diffusion (extracellular to periplasm) | Magnesium [extracellular space] <=> Magnesium [periplasm] | several | - | UM146_16010 or UM146_12900 or UM146_10035 or UM146_05725 | -
Nitric oxide transport via diffusion (extracellular to periplasm) | Nitric oxide [extracellular space] <=> Nitric oxide [periplasm] | several | - | UM146_16010 or UM146_12900 or UM146_10035 or UM146_05725 | -
Nitrite transport via diffusion (extracellular to periplasm) | Nitrite [extracellular space] <=> Nitrite [periplasm] | several | - | UM146_16010 or UM146_12900 or UM146_10035 or UM146_05725 | -
Nitrate transport via diffusion (extracellular to periplasm) | Nitrate [extracellular space] <=> Nitrate [periplasm] | several | - | UM146_10035 or UM146_16010 or UM146_12900 or UM146_05725 | -
Oxygen transport via diffusion (extracellular to periplasm) | O2 [extracellular space] <=> O2 [periplasm] | several | - | UM146_16010 or UM146_12900 or UM146_10035 or UM146_05725 | -
Minocycline transport via diffusion (extracellular to periplasm) | Minocycline [extracellular space] <=> Minocycline [periplasm] | several | - | UM146_10035 or UM146_05725 or UM146_12900 or UM146_16010 | -
Octanoate transport via diffusion (extracellular to periplasm) | Octanoate (n-C8:0) [extracellular space] <=> Octanoate (n-C8:0) [periplasm] | several | - | UM146_16010 or UM146_12900 or UM146_10035 or UM146_05725 | -
Ornithine transport via diffusion (extracellular to periplasm) | Ornithine [extracellular space] <=> Ornithine [periplasm] | several | - | UM146_16010 or UM146_12900 or UM146_10035 or UM146_05725 | -
Orotate transport via diffusion (extracellular to periplasm) | Orotate [extracellular space] <=> Orotate [periplasm] | several | - | UM146_05725 or UM146_10035 or UM146_12900 or UM146_16010 | -
Superoxide anion transport via diffusion (extracellular to periplasm) | Superoxide anion [extracellular space] <=> Superoxide anion [periplasm] | several | - | UM146_10035 or UM146_05725 or UM146_16010 or UM146_12900 | -
Phenethylacetaldehyde transport via diffusion (extracellular to periplasm) | Phenylacetaldehyde [extracellular space] <=> Phenylacetaldehyde [periplasm] | several | - | UM146_16010 or UM146_12900 or UM146_10035 or UM146_05725 | -
Phenethylamine transport via diffusion (extracellular to periplasm) | Phenethylamine [extracellular space] <=> Phenethylamine [periplasm] | several | - | UM146_16010 or UM146_12900 or UM146_10035 or UM146_05725 | -
L-phenylalanine transport via diffusion (extracellular to periplasm) | L-Phenylalanine [extracellular space] <=> L-Phenylalanine [periplasm] | several | - | UM146_16010 or UM146_12900 or UM146_10035 or UM146_05725 | -
Phosphate transport via diffusion (extracellular to periplasm) | Phosphate [extracellular space] <=> Phosphate [periplasm] | several | - | UM146_16010 or UM146_12900 or UM146_10035 or UM146_05725 | -
S-methyl-L-methionine transport via diffusion (extracellular to periplasm) | S-Methyl-L-methionine [extracellular space] <=> S-Methyl-L-methionine [periplasm] | several | - | UM146_16010 or UM146_12900 or UM146_10035 or UM146_05725 | -
Pantothenate transport via diffusion (extracellular to periplasm) | (R)-Pantothenate [extracellular space] <=> (R)-Pantothenate [periplasm] | several | - | UM146_16010 or UM146_12900 or UM146_10035 or UM146_05725 | -
Propanal transport via diffusion (extracellular to periplasm) | Propanal [extracellular space] <=> Propanal [periplasm] | several | - | UM146_16010 or UM146_12900 or UM146_10035 or UM146_05725 | -
Propionate transport via diffusion | Propionate (n-C3:0) [extracellular space] <=> Propionate (n-C3:0) [periplasm] | several | - | UM146_10035 or UM146_12900 or UM146_05725 or UM146_16010 | -
Pyruvate transport via diffusion (extracellular to periplasm) | Pyruvate [extracellular space] <=> Pyruvate [periplasm] | several | - | UM146_16010 or UM146_12900 or UM146_10035 or UM146_05725 | -
Quinate transport via diffusion (extracellular to periplasm) | Quinate [extracellular space] <=> Quinate [periplasm] | several | - | UM146_05725 or UM146_10035 or UM146_16010 or UM146_12900 | -
L-proline transport via diffusion (extracellular to periplasm) | L-Proline [extracellular space] <=> L-Proline [periplasm] | several | - | UM146_10035 or UM146_05725 or UM146_16010 or UM146_12900 | -
Ribose 5-phosphate transport via diffusion (extracellular to periplasm) | Alpha-D-Ribose 5-phosphate [extracellular space] <=> Alpha-D-Ribose 5-phosphate [periplasm] | several | - | UM146_16010 or UM146_12900 or UM146_10035 or UM146_05725 | -
3-phenylpropionate transport via diffusion (extracellular to periplasm) | Phenylpropanoate [extracellular space] <=> Phenylpropanoate [periplasm] | several | - | UM146_16010 or UM146_12900 or UM146_10035 or UM146_05725 | -
Phosphonate transport via diffusion (extracellular to periplasm) | Phosphonate [extracellular space] <=> Phosphonate [periplasm] | several | - | UM146_16010 or UM146_12900 or UM146_10035 or UM146_05725 | -
Psicoselysine transporter via diffusion (extracellular) | Psicoselysine [extracellular space] <=> Psicoselysine [periplasm] | several | - | UM146_05725 or UM146_10035 or UM146_16010 or UM146_12900 | -
Ribose transport via diffusion (extracellular to periplasm) | D-Ribose [extracellular space] <=> D-Ribose [periplasm] | several | - | UM146_16010 or UM146_12900 or UM146_10035 or UM146_05725 | -
L-Prolinylglycine transport via diffusion (extracellular to periplasm) | L-Prolinylglycine [extracellular space] <=> L-Prolinylglycine [periplasm] | several | - | UM146_16010 or UM146_12900 or UM146_10035 or UM146_05725 | -
L-rhamnose transport via diffusion (extracellular to periplasm) | L-Rhamnose [extracellular space] <=> L-Rhamnose [periplasm] | several | - | UM146_05725 or UM146_16010 or UM146_12900 or UM146_10035 | -
D-sorbitol transport via diffusion (extracellular to periplasm) | D-Sorbitol [extracellular space] <=> D-Sorbitol [periplasm] | several | - | UM146_16010 or UM146_12900 or UM146_10035 or UM146_05725 | -
Shikimate transport via diffusion (extracellular to periplasm) | Shikimate [extracellular space] <=> Shikimate [periplasm] | several | - | UM146_16010 or UM146_12900 or UM146_10035 or UM146_05725 | -
Selenite transport via diffusion (extracellular to periplasm) | Selenite [extracellular space] <=> Selenite [periplasm] | several | - | UM146_10035 or UM146_12900 or UM146_05725 or UM146_16010 | -
SO2 transport via diffusion (extracellular to periplasm) | Sulfur dioxide [extracellular space] <=> Sulfur dioxide [periplasm] | several | - | UM146_16010 or UM146_12900 or UM146_10035 or UM146_05725 | -
Sulfite transport via diffusion (extracellular to periplasm) | Sulfite [extracellular space] <=> Sulfite [periplasm] | several | - | UM146_16010 or UM146_12900 or UM146_10035 or UM146_05725 | -
Sulfate transport via diffusion (extracellular to periplasm) | Sulfate [extracellular space] <=> Sulfate [periplasm] | several | - | UM146_16010 or UM146_12900 or UM146_10035 or UM146_05725 | -
Selenate transport via diffusion (extracellular to periplasm) | Selenate [extracellular space] <=> Selenate [periplasm] | several | - | UM146_10035 or UM146_12900 or UM146_05725 or UM146_16010 | -
Spermidine transport via diffusion (extracellular to periplasm) | Spermidine [extracellular space] <=> Spermidine [periplasm] | several | - | UM146_16010 or UM146_12900 or UM146_10035 or UM146_05725 | -
L-serine transport via diffusion (extracellular to periplasm) | L-Serine [extracellular space] <=> L-Serine [periplasm] | several | - | UM146_16010 or UM146_12900 or UM146_10035 or UM146_05725 | -
Phospho-L-serine transport via diffusion (extracellular to periplasm) | O-Phospho-L-serine [extracellular space] <=> O-Phospho-L-serine [periplasm] | several | - | UM146_16010 or UM146_12900 or UM146_10035 or UM146_05725 | -
D-tartrate transport via diffusion (extracellular to periplasm) | D-tartrate [extracellular space] <=> D-tartrate [periplasm] | several | - | UM146_10035 or UM146_05725 or UM146_16010 or UM146_12900 | -
Tartrate transport via diffusion (extracellular to periplasm) | L-tartrate [extracellular space] <=> L-tartrate [periplasm] | several | - | UM146_16010 or UM146_12900 or UM146_10035 or UM146_05725 | -
Succinate transport via diffusion (extracellular to periplasm) | Succinate [extracellular space] <=> Succinate [periplasm] | several | - | UM146_16010 or UM146_12900 or UM146_10035 or UM146_05725 | -
Taurine transport via diffusion (extracellular to periplasm) | Taurine [extracellular space] <=> Taurine [periplasm] | several | - | UM146_16010 or UM146_12900 or UM146_10035 or UM146_05725 | -
Thiocyanate transport via diffusion (extracellular to periplasm) | Thiocyanate [extracellular space] <=> Thiocyanate [periplasm] | several | - | UM146_16010 or UM146_12900 or UM146_10035 or UM146_05725 | -
Sucrose transport transport via diffusion (extracellular to periplasm) | Sucrose [extracellular space] <=> Sucrose [periplasm] | several | - | UM146_16010 or UM146_12900 or UM146_10035 or UM146_05725 | -
Sulfoaceate transport via diffusion (extracellular to periplasm) | Sulfoacetate [extracellular space] <=> Sulfoacetate [periplasm] | several | - | UM146_10035 or UM146_05725 or UM146_16010 or UM146_12900 | -
Trimethylamine N-oxide transport via diffusion (extracellular to periplasm) | Trimethylamine N-oxide [extracellular space] <=> Trimethylamine N-oxide [periplasm] | several | - | UM146_16010 or UM146_12900 or UM146_10035 or UM146_05725 | -
Trimethylamine transport via diffusion (extracellular to periplasm) | Trimethylamine [extracellular space] <=> Trimethylamine [periplasm] | several | - | UM146_16010 or UM146_12900 or UM146_10035 or UM146_05725 | -
Thymidine transport via diffusion (extracellular to periplasm) | Thymidine [extracellular space] <=> Thymidine [periplasm] | several | - | UM146_16010 or UM146_12900 or UM146_10035 or UM146_05725 | -
Thiamine transport via diffusion (extracellular to periplasm) | Thiamin [extracellular space] <=> Thiamin [periplasm] | several | - | UM146_16010 or UM146_12900 or UM146_10035 or UM146_05725 | -
Phospho-L-threonine transport via diffusion (extracellular to periplasm) | L-Threonine O-3-phosphate [extracellular space] <=> L-Threonine O-3-phosphate [periplasm] | several | - | UM146_16010 or UM146_12900 or UM146_10035 or UM146_05725 | -
Trehalose transport via diffusion (extracellular to periplasm) | Trehalose [extracellular space] <=> Trehalose [periplasm] | several | - | UM146_16010 or UM146_12900 or UM146_10035 or UM146_05725 | -
L-threonine transport via diffusion (extracellular to periplasm) | L-Threonine [extracellular space] <=> L-Threonine [periplasm] | several | - | UM146_16010 or UM146_12900 or UM146_10035 or UM146_05725 | -
Thymine transport via diffusion (extracellular to periplasm) | Thymine [extracellular space] <=> Thymine [periplasm] | several | - | UM146_12900 or UM146_10035 or UM146_05725 or UM146_16010 | -
L-tryptophan transport via diffusion (extracellular to periplasm) | L-Tryptophan [extracellular space] <=> L-Tryptophan [periplasm] | several | - | UM146_16010 or UM146_12900 or UM146_10035 or UM146_05725 | -
Thiosulfate transport via diffusion (extracellular to periplasm) | Thiosulfate [extracellular space] <=> Thiosulfate [periplasm] | several | - | UM146_16010 or UM146_12900 or UM146_10035 or UM146_05725 | -
Tetracycline transport via diffusion (extracellular to periplasm) | Tetracycline [extracellular space] <=> Tetracycline [periplasm] | several | - | UM146_10035 or UM146_05725 or UM146_12900 or UM146_16010 | -
UDP-N-acetyl-D-glucosamine transport via diffusion (extracellular to periplasm) | UDP-N-acetyl-D-glucosamine [extracellular space] <=> UDP-N-acetyl-D-glucosamine [periplasm] | several | - | UM146_16010 or UM146_12900 or UM146_10035 or UM146_05725 | -
Tungstate transport via diffusion (extracellular to periplasm) | Tungstate [extracellular space] <=> Tungstate [periplasm] | several | - | UM146_05725 or UM146_10035 or UM146_16010 or UM146_12900 | -
Tyramine transport via diffusion (extracellular to periplasm) | Tyramine [extracellular space] <=> Tyramine [periplasm] | several | - | UM146_16010 or UM146_12900 or UM146_10035 or UM146_05725 | -
Phopho-L-tyrosine transport via diffusion (extracellular to periplasm) | Phosphotyrosine [extracellular space] <=> Phosphotyrosine [periplasm] | several | - | UM146_05725 or UM146_16010 or UM146_12900 or UM146_10035 | -
L-tyrosine transport via diffusion (extracellular to periplasm) | L-Tyrosine [extracellular space] <=> L-Tyrosine [periplasm] | several | - | UM146_16010 or UM146_12900 or UM146_10035 or UM146_05725 | -
UDP-N-acetyl-D-galactosamine transport via diffusion (extracellular to periplasm) | UDP-N-acetyl-D-galactosamine [extracellular space] <=> UDP-N-acetyl-D-galactosamine [periplasm] | several | - | UM146_16010 or UM146_12900 or UM146_10035 or UM146_05725 | -
UDPgalactose transport via diffusion (extracellular to periplasm) | UDPgalactose [extracellular space] <=> UDPgalactose [periplasm] | several | - | UM146_16010 or UM146_12900 or UM146_10035 or UM146_05725 | -
UDP-D-glucuronate transport via diffusion (extracellular to periplasm) | UDP-D-glucuronate [extracellular space] <=> UDP-D-glucuronate [periplasm] | several | - | UM146_16010 or UM146_12900 or UM146_10035 or UM146_05725 | -
UDPglucose transport via diffusion (extracellular to periplasm) | UDPglucose [extracellular space] <=> UDPglucose [periplasm] | several | - | UM146_16010 or UM146_12900 or UM146_10035 or UM146_05725 | -
L-valine transport via diffusion (extracellular to periplasm) | L-Valine [extracellular space] <=> L-Valine [periplasm] | several | - | UM146_16010 or UM146_12900 or UM146_10035 or UM146_05725 | -
Xanthine transport via diffusion (extracellular to periplasm) | Xanthine [extracellular space] <=> Xanthine [periplasm] | several | - | UM146_16010 or UM146_12900 or UM146_10035 or UM146_05725 | -
XMP transport via diffusion (extracellular to periplasm) | Xanthosine 5'-phosphate [extracellular space] <=> Xanthosine 5'-phosphate [periplasm] | several | - | UM146_16010 or UM146_12900 or UM146_10035 or UM146_05725 | -
UMP transport via diffusion (extracellular to periplasm) | UMP [extracellular space] <=> UMP [periplasm] | several | - | UM146_12900 or UM146_10035 or UM146_05725 or UM146_16010 | -
Xanthosine transport via diffusion (extracellular to periplasm) | Xanthosine [extracellular space] <=> Xanthosine [periplasm] | several | - | UM146_16010 or UM146_12900 or UM146_10035 or UM146_05725 | -
Putrescine transport via diffusion (extracellular to periplasm) | Putrescine [extracellular space] <=> Putrescine [periplasm] | several | - | UM146_16010 or UM146_12900 or UM146_10035 or UM146_05725 | -
L-xylulose transport via diffusion (extracellular to periplasm) | L-Xylulose [extracellular space] <=> L-Xylulose [periplasm] | several | - | UM146_16010 or UM146_12900 or UM146_10035 or UM146_05725 | -
Uracil transport via diffusion (extracellular to periplasm) | Uracil [extracellular space] <=> Uracil [periplasm] | several | - | UM146_16010 or UM146_12900 or UM146_10035 or UM146_05725 | -
Urea transport via diffusion (extracellular to periplasm) | Urea [extracellular space] <=> Urea [periplasm] | several | - | UM146_16010 or UM146_12900 or UM146_10035 or UM146_05725 | -
D-xylose transport via diffusion (extracellular to periplasm) | D-Xylose [extracellular space] <=> D-Xylose [periplasm] | several | - | UM146_16010 or UM146_12900 or UM146_10035 or UM146_05725 | -
Zinc (Zn+2) transport via diffusion (extracellular to periplasm) | Zinc [extracellular space] <=> Zinc [periplasm] | several | - | UM146_16010 or UM146_12900 or UM146_10035 or UM146_05725 | -
Pyridoxamine transport via diffusion (extracellular) | Pyridoxamine [extracellular space] <=> Pyridoxamine [periplasm] | several | - | UM146_05725 or UM146_12900 or UM146_10035 or UM146_16010 | -
Pyridoxine transport via diffusion (extracellular) | Pyridoxine [extracellular space] <=> Pyridoxine [periplasm] | several | - | UM146_05725 or UM146_12900 or UM146_10035 or UM146_16010 | -
Pyridoxal transport via diffusion (extracellular) | Pyridoxal [extracellular space] <=> Pyridoxal [periplasm] | several | - | UM146_05725 or UM146_12900 or UM146_10035 or UM146_16010 | -
D-arabinose transport via diffusion (extracellular to periplasm) | D Arabinose [extracellular space] <=> D Arabinose [periplasm] | several | - | UM146_16010 or UM146_12900 or UM146_10035 or UM146_05725 | -

Subsystem: Transport, Outer Membrane Porin